Kinetic measurements of one enzymatic reaction
Escherichia coli: palmitoyl-CoA hydrolase (EC 3.1.2.2).
  forward direction; rate law Michaelis-Menten; recombinant; pH 7.5, 37 °C; concentration(N-Carbobenzoxy-L-tyrosine p-nitrophenyl ester) 0.025 to 0.2 M, kcat 88.99 ± 3.97 s^-1, Km(N-Carbobenzoxy-L-tyrosine p-nitrophenyl ester) 0.000174 ± 1.4e-05 M, kcat/Km(N-Carbobenzoxy-L-tyrosine p-nitrophenyl ester) 5.124e+05 M^-1 s^-1
Escherichia coli: palmitoyl-CoA hydrolase (EC 3.1.2.2), tesA (P0ADA1). Source: Functional role of catalytic triad and oxyanion hole-forming residues on enzyme activity of Escherichia coli thioesterase I/protease I/phospholipase L1 (PMID 16515533).
  forward direction
  values for wildtype, pH 7.5, 37.0 °C: Km(N-Carbobenzoxy-L-tyrosine p-nitrophenyl ester) 0.000174 M, kcat(N-Carbobenzoxy-L-tyrosine p-nitrophenyl ester) 88.99 s^-1, kcat/Km(N-Carbobenzoxy-L-tyrosine p-nitrophenyl ester) 5.124e+05 M^-1 s^-1
  values for mutant S10A, pH 7.5, 37.0 °C: Km(N-Carbobenzoxy-L-tyrosine p-nitrophenyl ester) 6.1e-05 M, kcat(N-Carbobenzoxy-L-tyrosine p-nitrophenyl ester) 0.02 s^-1, kcat/Km(N-Carbobenzoxy-L-tyrosine p-nitrophenyl ester) 320 M^-1 s^-1
  values for mutant D154A, pH 7.5, 37.0 °C: Km(N-Carbobenzoxy-L-tyrosine p-nitrophenyl ester) 4.3e-05 M, kcat(N-Carbobenzoxy-L-tyrosine p-nitrophenyl ester) 6.44 s^-1, kcat/Km(N-Carbobenzoxy-L-tyrosine p-nitrophenyl ester) 1.496e+05 M^-1 s^-1
  values for mutant G44A, pH 7.5, 37.0 °C: Km(N-Carbobenzoxy-L-tyrosine p-nitrophenyl ester) 6e-05 M, kcat(N-Carbobenzoxy-L-tyrosine p-nitrophenyl ester) 7.71 s^-1, kcat/Km(N-Carbobenzoxy-L-tyrosine p-nitrophenyl ester) 1.279e+05 M^-1 s^-1
  values for mutant N73A, pH 7.5, 37.0 °C: Km(N-Carbobenzoxy-L-tyrosine p-nitrophenyl ester) 4.4e-05 M, kcat(N-Carbobenzoxy-L-tyrosine p-nitrophenyl ester) 7.81 s^-1, kcat/Km(N-Carbobenzoxy-L-tyrosine p-nitrophenyl ester) 1.789e+05 M^-1 s^-1

Reaction: H2O + N-Carbobenzoxy-L-tyrosine p-nitrophenyl ester <-> p-Nitrophenol + N-Carbobenzoxy-L-tyrosine (SABIO-RK)